Relations of Homo sapiens CRISP1 in Comparative Toxicogenomics Database, through Pathway Commons
Gene-to-gene relations here were derived automatically, often by joining two papers through a shared chemical. They need not mean that one gene acts on the other.

CRISP1 is affected by CGP 52608 [PMID 28238834]; alpha phellandrene [PMID 25075043]; benzo[a]pyrene [PMID 27901495]; quercitrin [PMID 25193878].
CRISP1 is in a complex with RORA.